AMPK regulates the mechanism of action of FNIP1
Action and therapeutic targets of folliculin interacting protein 1: a novel signaling mechanism in redox regulation. Qingzhi Ran, et al. Front Cell Dev Biol. 2025;13(NA). PMC11936992, F3

AMPK regulates the mechanism of action of FNIP1. (A–C) AMPK conventional kinase structure. (D) AMPK maintains energy balance. (E) Mechanism of action of AMPK activation of FNIP1. (F) Activation pathway of AMPK. (G) Mutual regulation of mTOR and AMPK. AID, Activation-induced cytidine deaminase; STRAD, STE20-related kinase adaptor protein; MO25, MO25 alpha/beta (MO25 forms a complex with LKB1 and STRAD proteins involved in the regulation of cell polarity and metabolism); CAMKK2, Calcium/calmodulin-dependent protein kinase kinase 2; CBM, Carbohydrate-binding modules; CBS1, Cystathionine beta-synthase 1; PGC1α, peroxisome proliferators-activated receptor γ coactivator l alpha; OPTN, Optineurin; FBP, Fatty acid-binding protein; LKB1, Liver kinase B1; AXIN, Axis Inhibition Protein 1; TSC2, Tuberous Sclerosis Complex

Candidate Homo sapiens genes, from OCR of the figure and alias matching: ACTD, OPTN, TFEB, FLCN, FNIP1, TSC2, RHEB
